EIF4H: innate immunity interactions
Curated in InnateDB. Organism: Homo sapiens.

- Cleavage reaction involving EIF4H and Casp7 (cleavage; Casp7 as enzyme, EIF4H as enzyme target). protease assay, PMID 18667412